# FACT complex
Organism: Homo sapiens
Complex Portal accession: CPX-419
Also called: Human facilitator of chromatin transactions complex; Heterodimeric transcriptional elongation factor FACT
Assembly: Heterodimer

FACT is an H2A-H2B histone chaperon complex that helps reorganize nucleosomes in an ATP-independent fashion. It is involved in various processes related to chromatin dynamics: DNA replication, DNA damage and repair, transcription initiation and elongation. Binds histone H2A-H2B dimers and possibly small amounts of H3H4. Facilitates RNAPol II driven transcription through chromatin by destabilizing nucleosomal structure so that one of the H2A-H2B dimers is removed upon RNA Pol II passage. Subsequently brings back the histones and thereby maintains nucleosome integrity after RNA Pol II passage. Interacts with the active forms of the MCM complexes facilitating its unwinding activity.

Properties: The acidic C-terminus of the SPT16 subunit (933-1047aa) is essential for the FACT-nucleosome interaction. SSRP1 residues 547-615 bind to DNA. Based on purification yields, it has been estimated that there are more than 100,000 molecules of FACT complex per cell. This is sufficient for FACT to be targeted to a large proportion of active genes.

Gene Ontology: nucleosome disassembly (GO:0006337); FACT complex (GO:0035101); DNA binding (GO:0003677); nucleosome assembly (GO:0006334); nucleus (GO:0005634); histone binding (GO:0042393)

Components:
- SSRP1 (FACT complex subunit SSRP1, UniProt Q08945), 1 copy
- SUPT16H (FACT complex subunit SPT16, UniProt Q9Y5B9), 1 copy

Reactome: R-HSA-112417
Evidence: physical interaction evidence used in manual assertion (ECO:0000353); intact:EBI-8605819
References: PMID 21454601, PMID 21807128, PMID 21362547, PMID 10421373, PMID 16902406